Automatic matches of the figure's words to Homo sapiens gene names (unchecked): STAT3, MYC, MMP2
Automatic matches of the figure's words to Mus musculus gene names (unchecked): Stat3, Myc, Mmp2

Caption: The JAK/STAT signaling pathway. JAK/STAT signaling starts with the interaction of cytokines or growth factors with their receptors, inducing the dimerization/oligomerization of these receptors and consequent activation. Activated JAKs autophosphorylate and phosphorylate their associated receptors. Therefore, cytoplasmic STATs bind to phosphorylated receptors and undergo homodimerization or heterodimerization after their phosphorylation, and they are able to translocate to the nucleus and activate the transcription of target genes. Abbreviations: JAK, Janus kinase; MMP2, matrix metalloproteinase 2; MYC, MYC proto‐oncogene, bHLH transcription factor; SOCS, suppressors of cytokine signaling; STAT, signal transducer and activator of transcription; VEGF, vascular endothelial growth factor
Paper: Emerging agents that target signaling pathways to eradicate colorectal cancer stem cells. Valdenizia R. Silva, et al. Cancer Commun (Lond). 2021 Dec;41(12):1275-1313. PMC8696218, F5
Pathway figure: Emerging agents that target signaling pathways to eradicate colorectal cancer stem cells
